MNXR171237: reaction in the MetaNetX namespace

Reaction: 4alpha-formyl-stigmasta-7,24(24(1))-dien-3beta-ol (MNXM10257) + 2 Fe(III)-[cytochrome b5] (MNXM1090126) + 2 H2O (WATER) = 4alpha-hydroxymethyl-stigmasta-7,24(24(1))-dien-3beta-ol (MNXM10264) + 2 Fe(II)-[cytochrome b5] (MNXM1090125) + O2 (MNXM735438)
Not balanced or not checked.
Compounds:
- 4alpha-formyl-stigmasta-7,24(24(1))-dien-3beta-ol (MNXM10257; chebi:142929), C30H48O2, charge 0, SMILES C/C=C(/CC[C@@H](C)[C@H]1CC[C@H]2C3=CC[C@H]4[C@H](C=O)[C@@H](O)CC[C@]4(C)[C@H]3CC[C@]12C)C(C)C
- Fe(III)-[cytochrome b5] (MNXM1090126; rheaG:10439)
- H2O (WATER; mnx:WATER), H2O, charge 0, SMILES [H]O[H]
- 4alpha-hydroxymethyl-stigmasta-7,24(24(1))-dien-3beta-ol (MNXM10264; chebi:142928), C30H50O2, charge 0, SMILES C/C=C(/CC[C@@H](C)[C@H]1CC[C@H]2C3=CC[C@H]4[C@H](CO)[C@@H](O)CC[C@]4(C)[C@H]3CC[C@]12C)C(C)C
- Fe(II)-[cytochrome b5] (MNXM1090125; rheaG:10438)
- O2 (MNXM735438; chebi:15379), O2, charge 0, SMILES O=O

The same reaction in each source database:
- Rhea 59036: 4alpha-hydroxymethyl-stigmasta-7,24(24(1))-dien-3beta-ol + 2 Fe(II)-[cytochrome b5] + O2 + 2 H(+) = 4alpha-formyl-stigmasta-7,24(24(1))-dien-3beta-ol + 2 Fe(III)-[cytochrome b5] + 2 H2O
